EC 1.14.19.1: stearoyl-CoA 9-desaturase (BRENDA) (part 13 of 17)
Reaction: stearoyl-CoA + 2 ferrocytochrome b5 + O2 + 2 H+ = oleoyl-CoA + 2 ferricytochrome b5 + 2 H2O

Localisation:
- SCD-1 consists of a cytosolic domain containing a di-metal active center and four alpha-helices forming a tight hydrophobic core, which is situated in the endoplasmic reticulum membrane; Mus musculus [Koeberle 2016]
- cytoplasm; Arabidopsis thaliana [Heilmann 2004]
- endoplasmic reticulum; Gallus gallus, Rattus norvegicus, Cyprinus carpio, Mortierella alpina, Mesocricetus auratus, Plasmodium falciparum, Homo sapiens [Jeffcoat 1977b, Prasad 1979, Trueman 2000, MacKenzie 2002, Wang 2008, Gratraud 2009, Sun 2015, Ma 2017]
- endoplasmic reticulum (bound); Rattus norvegicus [Jeffcoat 1977a, Jeffcoat 1977b]
- endoplasmic reticulum (cytoplasmic surface of); Gallus gallus [Prasad 1979]
- endoplasmic reticulum (mainly); Homo sapiens [Chen 2016]
- endoplasmic reticulum membrane; Mus musculus, Homo sapiens [Sampath 2014, Koeberle 2016]
- endoplasmic reticulum membrane (an integral membrane enzyme); Mus musculus [Bai 2015]
- endoplasmic reticulum membrane (an integral protein anchored in the endoplasmic reticulum membrane); Mus musculus, Homo sapiens [ALJohani 2017]
- endoplasmic reticulum membrane (hSCD1 fused to GFP and expressed in HEK-293 cells); Homo sapiens [Wang 2005]
- endoplasmic reticulum membrane (hSCD5 fused to GFP and expressed in HEK-293 cells); Homo sapiens [Wang 2005]
- endoplasmic reticulum membrane (isozyme SCD1 has four transmembrane helices (TM1-TM4) arranged in a cone-like shape with TM4 sandwiched between TM1 and TM2. Residues in the membrane-spanning region are largely hydrophobic, with the notable exception of a conserved arginine (Arg249) located on TM4 in the center of the cone); Mus musculus [Bai 2015]
- in L6GLUT4myc myoblasts localized in endoplasmic reticulum-like subcellular structures, laser scanning microscopy; Rattus norvegicus [Voss 2005]
- membrane; Mesocricetus auratus, Mus musculus, Homo sapiens [Wang 2008, Rodriguez-Cuenca 2016, Lyn 2014]
- membrane (bound); Psychrobacter urativorans, Mortierella alpina, Picea glauca [Foot 1983, MacKenzie 2002, Marillia 2002]
- membrane (integral); Mycobacterium tuberculosis [Chang 2008]
- membrane (membrane-bound enzyme); Pseudoalteromonas sp. [Li 2009c]
- membrane (transmembrane enzyme); Tigriopus kingsejongensis, Homo sapiens [Jung 2016, Chen 2016]
- membrane bound; Spinacia oleracea [Yang 1999]
- microsome; Rattus norvegicus, Fusarium oxysporum, Gallus gallus, Sus scrofa, Cyprinus carpio, Mus musculus, Bos taurus, Homo sapiens, Mycobacterium tuberculosis, Mesocricetus auratus [Oshino 1971, Strittmatter 1974, Jones 1981, Strittmatter 1978, Fujiwara 1983, Wilson 1978, Sreekrishna 1980, Scott 1979, Jeffcoat 1977a, Ghesquier 1983, Trueman 2000, Tiku 1996, Miyazaki 2001, Awad 2004a, Awad 2004b, Biddinger 2006, Archibeque 2005, Chung 2007, Dobrzyn 2008a, Zhao 2007, Chang 2008, Liu 2007, Toyama 2007, Wang 2008, Soulard 2008]
- microsome; further papers [Koltun 2009a, Koltun 2009b, Koltun 2009c, Uto 2009a, Uto 2009b, Li 2009a, Uto 2010, Issandou 2009, Dobrzyn 2008b, Reh 2008, Ramtohul 2010, Powell 2010, Yang 2013, Nagi 1983, Sun 2015]
- microsome (from HeLa cells expressing stearoyl-CoA 9-desaturase); Mus musculus [Man 2006]
- microsome (from liver); Mus musculus [Biddinger 2005]
- microsome (from liver, 40% increase in enzyme activity in hepatic microsomes in tristearin-fed compared with trioleate-fed mice); Mus musculus [Sampath 2007]
- microsome (from skeletal muscle of Sprague-Dawley rats); Rattus norvegicus [Mainieri 2006]
- microsome (membrane bound); Gallus gallus, Rattus norvegicus, Bos taurus [Joshi 1981, Jeffcoat 1977b, Prasad 1979, McDonald 1973]
- microsome (muscle); Homo sapiens [Hulver 2005]
- microsome (of hepatocytes); Cyprinus carpio [Macartney 1996]

Source tissue:
- SCD2 isoform is ubiquitously expressed in most tissues except liver; Mus musculus [Dobrzyn 2006a]
- SCD2 not expressed in liver; Mus musculus [Mutch 2005]
- SCD3 is not expressed in liver; Mus musculus [Mutch 2005]
- decreased mRNA levels in epididymal fat pads after 2 injections of Scd1 sequence-specific antisense oligodeoxynucleotide over 5 days; Rattus norvegicus [Gutierrez-Juarez 2006]
- isozyme SCD1 is abundantly expressed in lipogenic tissues; Homo sapiens [ALJohani 2017]
- isozyme SCD1 is ubiquitously expressed and shows higher expression in metabolic tissues; Mus musculus [ALJohani 2017]
- isozyme SCD2 is ubiquitously expressed in most tissues except adult mouse liver; Mus musculus [ALJohani 2017]
- isozyme SCD3 is mainly expressed in Harderian gland, preputial gland, and in mature sebocytes of skin; Mus musculus [ALJohani 2017]
- isozyme SCD5 is predominantly expressed in the brain and pancreas; Homo sapiens [ALJohani 2017]
- isozyme tissue expression analysis; Mesocricetus auratus [Wang 2008]
- isozyme tissue expression analysis, isoyzme SCD3 shows expression in several tissues; Mesocricetus auratus [Wang 2008]
- limited expression in adult tissues, detected in normal fibroblasts and cancer cell; Homo sapiens [Igal 2010]
- mRNA expression levels of SCD1 in tumor tissues markedly elevated compared to that in adjacent non-tumor tissues; Homo sapiens [Chen 2016]
- no activity in liver and perirenal adipose microsomes; Bos taurus [McDonald 1973]
- no expression of isozyme SCD5 in lung; Bos taurus [Lengi 2007]
- stearoyl-CoA desaturase deficient mice have very low levels of triglycerides in the VLDL and LDL fractions relative to the wild-type; Mus musculus [Dobrzyn 2005]
- the enzyme is highly expressed in lipogenic tissues, such as liver and adipose tissue; Mus musculus [Rodriguez-Cuenca 2016]
- 3T3-L1 cell; Mus musculus [Christianson 2008, Rodriguez-Cuenca 2016]
- 3T3-L1 cell (conjugated linoleic acid decreases SCD1 gene expression); Mus musculus [Dobrzyn 2006b]
- 3T3-L1 cell (isozyme SCD1 is dramatically induced during 3T3L1 differentiation); Mus musculus [ALJohani 2017]
- A-549 cell; Homo sapiens [Nashed 2012]
- A-549 cell (lung adenocarcinoma cells); Homo sapiens [Scaglia 2005a]
- adipocyte; Mus musculus [Christianson 2008, Rodriguez-Cuenca 2016]
- adipose (contains high amounts); Mus musculus [Miyazaki 2001]
- adipose (epididymal); Rattus norvegicus [Oshino 1971]
- adipose (subcutaneous and interfascicular); Bos taurus [Archibeque 2005]
- adipose tissue; Rattus norvegicus, Bos taurus, Mus musculus, Sus scrofa, Homo sapiens [Mainieri 2006, Pavan 2007, Christianson 2008, Flowers 2009, Reh 2008, Turyn 2010, ALJohani 2017]
- adipose tissue (Angus and Wagyu steers consuming high-roughage diets exhibit large differences in adipose tissue fatty acid composition, but there are no differences in terminal measures of SCD activity or gene expression); Bos taurus [Chung 2007]
- adipose tissue (SCD1); Mus musculus [Mutch 2005]
- adipose tissue (SCD1 isoform); Mus musculus [Dobrzyn 2006a]
- adipose tissue (a reduced protein diet does not change protein expression and activity in subcutaneous adipose tissue); Sus scrofa [Doran 2006]
- adipose tissue (hSCD1, sevenfold higher mRNA level in adipose tissue than in liver, real-time PCR); Homo sapiens [Wang 2005]
- adipose tissue (high expression level of isozyme SCD1); Bos taurus [Lengi 2007]
- adipose tissue (injection of Scd1 sequence-specific antisense oligodeoxynucleotides decreases Scd1 gene expression in brown and white adipose tissue as well as in liver); Mus musculus [Flowers 2006]
- adipose tissue (interfascicular and subcutaneous); Bos taurus [Archibeque 2005]
- adipose tissue (low expression level of isozyme SCD1); Bos taurus [Lengi 2007]
- adipose tissue (mRNA levels increases after 8 mg/day rosiglitazone treatment); Homo sapiens [Riserus 2005]
- adipose tissue (subcutaneous, gene expression very low in tissue from the short-fed steers fed the corn-based diet); Bos taurus [Chung 2007]
- ARPE-19 cell (retinal pigment epithelial cells); Homo sapiens [Poliakov 2017]
- arterial endothelial cell; Homo sapiens [Peter 2008]
- blood plasma; Homo sapiens [Koltun 2009c]
- brain; Mus musculus, Bos taurus, Homo sapiens [Miyazaki 2001, Lengi 2007, Igal 2010, ALJohani 2017]
- brain (SCD2 is highly localized); Mus musculus [Mutch 2005]
- brain (equivalent levels of hSCD1 and hSCD5 mRNA in adult brain, real-time PCR); Homo sapiens [Wang 2005]
- brain (high expression level of isozyme SCD2); Mesocricetus auratus [Wang 2008]
- brain (isoform SCD-2 is predominantly expressed in brain); Mus musculus [Paton 2009]
- brain (post mortem brains, gender- and age-related quantitative expression analysis of SCD in brains in relation to the fatty acid composition, overview); Homo sapiens [McNamara 2008]
- brain (specific high expression level of isozyme SCD5, equally distributed between white and gray matter); Bos taurus [Lengi 2007]
- brown adipose tissue; Mus musculus, Homo sapiens [Sampath 2009, ALJohani 2017]
- brown adipose tissue (isoform SCD-1); Mus musculus [Paton 2009]
- Colo-205 cell; Homo sapiens [Chen 2016]
- colon; Homo sapiens [Chen 2016]
- colorectal cancer cell; Homo sapiens [Chen 2016]
- coronary artery smooth muscle cell line; Homo sapiens [Peter 2008]
- cumulus cell; Bos taurus [Aardema 2017]
- cumulus-oocyte complex (the level of SCD protein expression in cumulus cells does not change when cumulus-oocyte complexes (COCs) are exposed to saturated stearic acid during maturation); Bos taurus [Aardema 2017]
- duodenal mucosa; Bos taurus [Archibeque 2005]
- extravillous trophoblast; Homo sapiens [Yang 2017]
- eye (ball); Mus musculus [Miyazaki 2001]
- fat body; Bombus lucorum, Dendrolimus punctatus [Matouskova 2008, Lienard 2010]
- fat body (isozyme Sls-FL1); Spodoptera littoralis [Rodriguez 2004]
- fruit (fruiting body); Lentinula edodes [Sakai 2003]
- gland (SCD3 localized to glands in the skin); Mus musculus [Mutch 2005]
- gland (contains high amounts); Mus musculus [Miyazaki 2001]
- HAEC cell; Homo sapiens [Peter 2008]
- hair follicle (isoform SCD-2); Mus musculus [Paton 2009]
- harderian gland; Mus musculus [ALJohani 2017]
- harderian gland (SCD3 isoform); Mus musculus [Dobrzyn 2006a]
- harderian gland (isoform SCD-1); Mus musculus [Paton 2009]
- heart; Bos taurus, Homo sapiens [Lengi 2007, Igal 2010]
- heart (SCD4 isoform); Mus musculus [Dobrzyn 2006a]
- heart (exclusively expressed in heart, no repression by dietary polyunsaturated fatty acids, induction in SCD1-deficient animals); Mus musculus [Miyazaki 2003]
- heart (isoforms SCD-1 and SCD-4); Mus musculus [Paton 2009]
- heart (isozyme SCD1, SCD2, and SCD4); Mus musculus [Dobrzyn 2008a]
- heart (isozyme SCD4 is expressed mainly in the heart); Mus musculus [ALJohani 2017]
- heart (low expression level of isozyme SCD1); Bos taurus [Lengi 2007]
- HEK-293 cell; Homo sapiens [Peter 2008]
- HEK-293A cell; Homo sapiens [Uto 2010]
- Hep-G2 cell; Homo sapiens [Yee 2008, Peter 2008, Dillon 2008, Koltun 2009a, Koltun 2009b, Koltun 2009c, Issandou 2009, Dobrzyn 2008b, Velliquette 2009, Lausada 2009, Ramtohul 2011, Sun 2015, Lyn 2014]
- Hep-G2 cell (HepG2); Homo sapiens [Choi 2001]
- hepatocellular carcinoma cell (enzyme SCD1 is upregulated in enriched liver tumor-initiating cell populations and sporadically expressed in human hepatocellular carcinoma specimens, elevated SCD1 expression in hepatocellular carcinoma tumors); Homo sapiens [Ma 2017]
- hepatocyte; Mus musculus, Rattus norvegicus [Li 2009b, Su 2010]
- hepatocyte (primary culture of hepatocyte); Mus musculus [Jiang 2005]
- hepatoma cell; Homo sapiens [Lyn 2014]
- HTR8/SVneo cell (EVT cell line); Homo sapiens [Yang 2017]
- Huh-7 cell; Homo sapiens [Ma 2017]

References:
[Oshino 1971] Oshino, N.; Imai, Y.; Sato, R. A function of cytochrome b5 in fatty acid desaturation by rat liver microsomes (1971), J. Biochem., 69, 155-167.
[Strittmatter 1974] Strittmatter, P.; Spatz, L.; Corcoran, D.; Rogers, M.J.; Setlow, B.; Redline, R. Purification and properties of rat liver microsomal stearyl coenzyme A desaturase (1974), Proc. Natl. Acad. Sci. USA, 71, 4565-4569.
[Joshi 1981] Joshi, V.C.; Prasad, M.R.; Sreekrishna, K. Terminal enzyme of stearoyl-CoA desaturation from chicken liver (1981), Methods Enzymol., 71, 252-258.
[Jones 1981] Jones, D.P.; Gaylor, J.L. A non-substrate-binding protein that stimulates microsomal stearyl-CoA desaturase (1981), Methods Enzymol., 71, 258-263.
[Strittmatter 1978] Strittmatter, P.; Enoch, H.G. Purification of stearyl-CoA desaturase from liver (1978), Methods Enzymol., 52, 188-193.
[Fujiwara 1983] Fujiwara, Y.; Okayasu, T.; Ishibashi, T.; Imai, Y. Immunochemical evidence for the enzymatic difference of DELTA6-desaturase from DELTA9- and DELTA5-desaturase in rat liver microsomes (1983), Biochem. Biophys. Res. Commun., 110, 36-41.
[Foot 1983] Foot, M.; Jeffcoat, R.; Russell, N. Some properties, including the substrate in vivo, of the DELTA9-desaturase in Micrococcus cryophilus (1983), Biochem. J., 209, 345-353.
[Wilson 1978] Wilson, A.C.; Miller, R.W. Growth temperature-dependent stearoyl coenzyme A desaturase activity of Fusarium oxysporum microsomes (1978), Can. J. Biochem., 56, 1109-1114.
[Sreekrishna 1980] Sreekrishna, K.; Joshi, V.C. Inhibition of the microsomal stearoyl coenyme A desaturation by divalent copper and its chelates (1980), Biochim. Biophys. Acta, 619, 267-273.
[Scott 1979] Scott, W.; Foote, J.L. The inhibition of stearoyl-coenzyme A desaturase by phenyllactate and phenylpyruvate (1979), Biochim. Biophys. Acta, 573, 197-200.
[Jeffcoat 1977a] Jeffcoat, R.; Brawn, P.R.; Safford, R.; James, A.T. Properties of rat liver microsomal stearoyl-coenzyme A desaturase (1977), Biochem. J., 161, 431-437.
[Jeffcoat 1977b] Jeffcoat, R. The physiological role and control of mammalian fatty acyl-coenzyme A desaturases (1977), Biochem. Soc. Trans., 5, 811-818.
[Prasad 1979] Prasad, M.R.; Joshi, V.C. Purification and properties of hen liver microsomal terminal enzyme involved in stearoyl coenzyme A desaturation and its quantitation in neonatal chicks (1979), J. Biol. Chem., 254, 6362-6369.
[Ghesquier 1983] Ghesquier, D.; Carreau, J.P.; Robert, J.C.; Abastado, M.; Cheret, A.M.; Lewin, M.J.M. Cytochrome b5-dependent DELTA9 desaturation of fatty acids in gastric microsomes (1983), Biochim. Biophys. Acta, 751, 349-354.
[McDonald 1973] McDonald, T.M.; Kinsella, J.E. Stearyl-CoA desaturase of bovine mammary microsomes (1973), Arch. Biochem. Biophys., 156, 223-231.
[Trueman 2000] Trueman, R.J.; Tiku, P.E.; Caddick, M.X.; Cossins, A.R. Thermal thresholds of lipid restructuring and DELTA9-desaturase expression in the liver of carp (Cyprinus carpio L.) (2000), J. Exp. Biol., 203, 641-650.
[Choi 2001] Choi, Y.; Park, Y.; Pariza, M.W.; Ntambi, J.M. Regulation of stearoyl-CoA desaturase activity by the trans-10,cis-12 isomer of conjugated linoleic acid in HepG2 cells (2001), Biochem. Biophys. Res. Commun., 284, 689-693.
[MacKenzie 2002] MacKenzie, D.A.; Carter, A.T.; Wongwathanarat, P.; Eagles, J.; Salt, J.; Archer, D.B. A third fatty acid DELTA9-desaturase from Mortierella alpina with a different substrate specificity to ole1p and ole2p (2002), Microbiology, 148, 1725-1735.
[Marillia 2002] Marillia, E.F.; Giblin, E.M.; Covello, P.S.; Taylor, D.C. A desaturase-like protein from white spruce is a DELTA9 desaturase (2002), FEBS Lett., 526, 49-52.
[Tiku 1996] Tiku, P.E.; Gracey, A.Y.; Macartney, A.I.; Beynon, R.J.; Cossins, A.R. Cold-induced expression of DELTA9-desaturase in carp by transcriptional and posttranslational mechanisms (1996), Science, 271, 815-818.
[Macartney 1996] Macartney, A.I.; Tiku, P.E.; Cossins, A.R. An isothermal induction of DELTA9-desaturase in cultured carp hepatocytes (1996), Biochim. Biophys. Acta, 1302, 207-216.
[Yang 1999] Yang, Y.S.; Broadwater, J.A.; Pulver, S.C.; Fox, B.G.; Solomon, E.I. Circular dichroism and magnetic circular dichroism studies of the reduced binuclear non-heme iron site of stearoyl-ACP DELTA9-desaturase: substrate binding and comparison to ribonucleotide reductase (1999), J. Am. Chem. Soc., 121, 2770-2783.
[Miyazaki 2001] Miyazaki, M.; Kim, H.J.; Man, W.C.; Ntambi, J.M. Oleoyl-CoA is the major de novo product of stearoyl-CoA desaturase 1 gene isoform and substrate for the biosynthesis of the Harderian gland 1-alkyl-2,3-diacylglycerol (2001), J. Biol. Chem., 276, 39455-39461.
[Sakai 2003] Sakai, H.; Kajiwara, S. A stearoyl-CoA-specific Delta 9 fatty acid desaturase from the basidiomycete Lentinula edodes (2003), Biosci. Biotechnol. Biochem., 67, 2431-2437.
[Rodriguez 2004] Rodriguez, S.; Hao, G.; Liu, W.; Pina, B.; Rooney, A.P.; Camps, F.; Roelofs, W.L.; Fabrias, G. Expression and evolution of DELTA9 and DELTA11 desaturase genes in the moth Spodoptera littoralis (2004), Insect Biochem. Mol. Biol., 34, 1315-1328.
[Awad 2004a] Awad, A.C.; Shin, H.S.; Romsos, D.R.; Gray, J.I. Direct desaturation of free myristic acid by hen liver microsomal DELTA9-desaturase without prior activation to myristoyl-CoA derivative (2004), J. Agric. Food Chem., 52, 3194-3201.
[Awad 2004b] Awad, A.C.; Shin, H.S.; Romsos, D.R.; Gray, J.I. Desaturation of myristoyl-CoA to myristoleoyl-CoA by hen liver microsomal DELTA9-desaturase (2004), J. Agric. Food Chem., 52, 4234-4239.
[Miyazaki 2003] Miyazaki, M.; Jacobson, M.J.; Man, W.C.; Cohen, P.; Asilmaz, E.; Friedman, J.M.; Ntambi, J.M. Identification and characterization of murine SCD4, a novel heart-specific stearoyl-CoA desaturase isoform regulated by leptin and dietary factors (2003), J. Biol. Chem., 278, 33904-33911.
[Jiang 2005] Jiang, G.; Li, Z.; Liu, F.; Ellsworth, K.; Dallas-Yang, Q.; Wu, M.; Ronan, J.; Esau, C.; Murphy, C.; Szalkowski, D.; Bergeron, R.; Doebber, T.; Zhang, B.B. Prevention of obesity in mice by antisense oligonucleotide inhibitors of stearoyl-CoA desaturase-1 (2005), J. Clin. Invest., 115, 1030-1038.
[Heilmann 2004] Heilmann, I.; Pidkowich, M.S.; Girke, T.; Shanklin, J. Switching desaturase enzyme specificity by alternate subcellular targeting (2004), Proc. Natl. Acad. Sci. USA, 101, 10266-10271.
[Wang 2005] Wang, J.; Yu, L.; Schmidt, R.E.; Su, C.; Huang, X.; Gould, K.; Cao, G. Characterization of HSCD5, a novel human stearoyl-CoA desaturase unique to primates (2005), Biochem. Biophys. Res. Commun., 332, 735-742.
[Scaglia 2005a] Scaglia, N.; Caviglia, J.M.; Igal, R.A. High stearoyl-CoA desaturase protein and activity levels in simian virus 40 transformed-human lung fibroblasts (2005), Biochim. Biophys. Acta, 1687, 141-151.
[Doran 2006] Doran, O.; Moule, S.K.; Teye, G.A.; Whittington, F.M.; Hallett, K.G.; Wood, J.D. A reduced protein diet induces stearoyl-CoA desaturase protein expression in pig muscle but not in subcutaneous adipose tissue: relationship with intramuscular lipid formation (2006), Br. J. Nutr., 95, 609-617.
[Hulver 2005] Hulver, M.W.; Berggren, J.R.; Carper, M.J.; Miyazaki, M.; Ntambi, J.M.; Hoffman, E.P.; Thyfault, J.P.; Stevens, R.; Dohm, G.L.; Houmard, J.A.; Muoio, D.M. Elevated stearoyl-CoA desaturase-1 expression in skeletal muscle contributes to abnormal fatty acid partitioning in obese humans (2005), Cell Metab., 2, 251-261.
[Biddinger 2005] Biddinger, S.B.; Almind, K.; Miyazaki, M.; Kokkotou, E.; Ntambi, J.M.; Kahn, C.R. Effects of diet and genetic background on sterol regulatory element-binding protein-1c, stearoyl-CoA desaturase 1, and the development of the metabolic syndrome (2005), Diabetes, 54, 1314-1323.
[Riserus 2005] Riserus, U.; Tan, G.D.; Fielding, B.A.; Neville, M.J.; Currie, J.; Savage, D.B.; Chatterjee, V.K.; Frayn, K.N.; ORahilly, S.; Karpe, F. Rosiglitazone increases indexes of stearoyl-CoA desaturase activity in humans: link to insulin sensitization and the role of dominant-negative mutation in peroxisome proliferator-activated receptor-gamma (2005), Diabetes, 54, 1379-1384.
[Biddinger 2006] Biddinger, S.B.; Miyazaki, M.; Boucher, J.; Ntambi, J.M.; Kahn, C.R. Leptin suppresses stearoyl-CoA desaturase 1 by mechanisms independent of insulin and sterol regulatory element-binding protein-1c (2006), Diabetes, 55, 2032-2041.
[Voss 2005] Voss, M.D.; Beha, A.; Tennagels, N.; Tschank, G.; Herling, A.W.; Quint, M.; Gerl, M.; Metz-Weidmann, C.; Haun, G.; Korn, M. Gene expression profiling in skeletal muscle of Zucker diabetic fatty rats: implications for a role of stearoyl-CoA desaturase 1 in insulin resistance (2005), Diabetologia, 48, 2622-2630.
[Dobrzyn 2006a] Dobrzyn, P.; Dobrzyn, A. Stearoyl-CoA desaturase: a new therapeutic target of liver steatosis (2006), Drug Develop. Res., 67, 643-650.
[Mutch 2005] Mutch, D.M.; Grigorov, M.; Berger, A.; Fay, L.B.; Roberts, M.A.; Watkins, S.M.; Williamson, G.; German, J.B. An integrative metabolism approach identifies stearoyl-CoA desaturase as a target for an arachidonate-enriched diet (2005), FASEB J., 19, 599-601.
[Mainieri 2006] Mainieri, D.; Summermatter, S.; Seydoux, J.; Montani, J.P.; Rusconi, S.; Russell, A.P.; Boss, O.; Buchala, A.J.; Dulloo, A.G. A role for skeletal muscle stearoyl-CoA desaturase 1 in control of thermogenesis (2006), FASEB J., 20, 1751-1753.
[Archibeque 2005] Archibeque, S.L.; Lunt, D.K.; Gilbert, C.D.; Tume, R.K.; Smith, S.B. Fatty acid indices of stearoyl-CoA desaturase do not reflect actual stearoyl-CoA desaturase enzyme activities in adipose tissues of beef steers finished with corn-, flaxseed-, or sorghum-based diets (2005), J. Anim. Sci., 83, 1153-1166.
[Chung 2007] Chung, K.Y.; Lunt, D.K.; Kawachi, H.; Yano, H.; Smith, S.B. Lipogenesis and stearoyl-CoA desaturase gene expression and enzyme activity in adipose tissue of short- and long-fed Angus and Wagyu steers fed corn- or hay-based diets (2007), J. Anim. Sci., 85, 380-387.
[Man 2006] Man, W.C.; Miyazaki, M.; Chu, K.; Ntambi, J.M. Membrane topology of mouse stearoyl-CoA desaturase 1 (2006), J. Biol. Chem., 281, 1251-1260.
[Sampath 2007] Sampath, H.; Miyazaki, M.; Dobrzyn, A.; Ntambi, J.M. Stearoyl-CoA desaturase-1 mediates the pro-lipogenic effects of dietary saturated fat (2007), J. Biol. Chem., 282, 2483-2493.
[Flowers 2006] Flowers, M.T.; Miyazaki, M.; Liu, X.; Ntambi, J.M. Probing the role of stearoyl-CoA desaturase-1 in hepatic insulin resistance (2006), J. Clin. Invest., 116, 1478-1481.
[Gutierrez-Juarez 2006] Gutierrez-Juarez, R.; Pocai, A.; Mulas, C.; Ono, H.; Bhanot, S.; Monia, B.P.; Rossetti, L. Critical role of stearoyl-CoA desaturase-1 (SCD1) in the onset of diet-induced hepatic insulin resistance (2006), J. Clin. Invest., 116, 1686-1695.
[Dobrzyn 2006b] Dobrzyn, A.; Dobrzyn, P. Stearoyl-CoA desaturase - a new player in skeletal muscle metabolism regulation (2006), J. Physiol. Pharmacol., 57 Suppl 10, 31-42.
[Dobrzyn 2005] Dobrzyn, A.; Ntambi, J.M. Stearoyl-CoA desaturase as a new drug target for obesity treatment (2005), Obes. Rev., 6, 169-174.
[Dobrzyn 2008a] Dobrzyn, P.; Sampath, H.; Dobrzyn, A.; Miyazaki, M.; Ntambi, J.M. Loss of stearoyl-CoA desaturase 1 inhibits fatty acid oxidation and increases glucose utilization in the heart (2008), Am. J. Physiol. Endocrinol. Metab., 294, E357-E364.
[Zhao 2007] Zhao, H.; Serby, M.D.; Smith, H.T.; Cao, N.; Suhar, T.S.; Surowy, T.K.; Camp, H.S.; Collins, C.A.; Sham, H.L.; Liu, G. Discovery of 1-(4-phenoxypiperidin-1-yl)-2-arylaminoethanone stearoyl-CoA desaturase 1 inhibitors (2007), Bioorg. Med. Chem. Lett., 17, 3388-3391.
[Pavan 2007] Pavan, E.; Duckett, S.K. Corn oil supplementation to steers grazing endophyte-free tall fescue. II. Effects on longissimus muscle and subcutaneous adipose fatty acid composition and stearoyl-CoA desaturase activity and expression (2007), J. Anim. Sci., 85, 1731-1740.
[Chang 2008] Chang, Y.; Wesenberg, G.; Bingman, C.A.; Fox, B.G. In vivo inactivation of mycobacterial integral membrane stearoyl-CoA desaturase DesA3 by a C-terminal specific degradation process (2008), J. Bacteriol., 190, 6686-6696.
[Christianson 2008] Christianson, J.L.; Nicoloro, S.; Straubhaar, J.; Czech, M.P. Stearoyl-CoA desaturase 2 is required for peroxisome proliferator-activated receptor gamma expression and adipogenesis in cultured 3T3-L1 cells (2008), J. Biol. Chem., 283, 2906-2916.
[Yee 2008] Yee, J.K.; Mao, C.S.; Hummel, H.S.; Lim, S.; Sugano, S.; Rehan, V.K.; Xiao, G.; Lee, W.N. Compartmentalization of stearoyl-CoA desaturase enzyme-1 activity in HepG2 cells (2008), J. Lipid Res., 49, 2124-2134.
[Liu 2007] Liu, G.; Lynch, J.K.; Freeman, J.; Liu, B.; Xin, Z.; Zhao, H.; Serby, M.D.; Kym, P.R.; Suhar, T.S.; Smith, H.T.; Cao, N.; Yang, R.; Janis, R.S.; Krauser, J.A.; Cepa, S.P.; Beno, D.W.; Sham, H.L.; Collins, C.A.; Surowy, T.K.; Camp, H.S. Discovery of potent, selective, orally bioavailable stearoyl-CoA desaturase 1 inhibitors (2007), J. Med. Chem., 50, 3086-3100.
[Toyama 2007] Toyama, T.; Kudo, N.; Mitsumoto, A.; Hibino, Y.; Tsuda, T.; Kawashima, Y. Stearoyl-CoA desaturase activity is elevated by the suppression of its degradation by clofibric acid in the liver of rats (2007), J. Pharmacol. Sci., 103, 383-390.
[Lengi 2007] Lengi, A.J.; Corl, B.A. Identification and characterization of a novel bovine stearoyl-CoA desaturase isoform with homology to human SCD5 (2007), Lipids, 42, 499-508.
[Wang 2008] Wang, J.; Yu, L.; Wang, H.; Gao, Y.; Schrementi, J.P.; Porter, R.K.; Yurek, D.A.; Kuo, M.; Suen, C.S.; Cao, G.; Bean, J.S.; Kauffman, R.F.; Qian, Y. Identification and characterization of hamster stearoyl-CoA desaturase isoforms (2008), Lipids, 43, 197-205.
[McNamara 2008] McNamara, R.K.; Liu, Y.; Jandacek, R.; Rider, T.; Tso, P. The aging human orbitofrontal cortex: decreasing polyunsaturated fatty acid composition and associated increases in lipogenic gene expression and stearoyl-CoA desaturase activity (2008), Prostaglandins Leukot. Essent. Fatty Acids, 78, 293-304.
[Peter 2008] Peter, A.; Weigert, C.; Staiger, H.; Rittig, K.; Cegan, A.; Lutz, P.; Machicao, F.; Haering, H.U.; Schleicher, E. Induction of stearoyl-CoA desaturase protects human arterial endothelial cells against lipotoxicity (2008), Am. J. Physiol. Endocrinol. Metab., 295, E339-E349.
[Paton 2009] Paton, C.M.; Ntambi, J.M. Biochemical and physiological function of stearoyl-CoA desaturase (2009), Am. J. Physiol. Endocrinol. Metab., 297, E28-E37.
[Soulard 2008] Soulard, P.; McLaughlin, M.; Stevens, J.; Connolly, B.; Coli, R.; Wang, L.; Moore, J.; Kuo, M.S.; LaMarr, W.A.; Ozbal, C.C.; Bhat, B.G. Development of a high-throughput screening assay for stearoyl-CoA desaturase using rat liver microsomes, deuterium labeled stearoyl-CoA and mass spectrometry (2008), Anal. Chim. Acta, 627, 105-111.
[Dillon 2008] Dillon, R.; Greig, M.J.; Bhat, B.G. Development of a novel LC/MS method to quantitate cellular stearoyl-CoA desaturase activity (2008), Anal. Chim. Acta, 627, 99-104.
[Flowers 2009] Flowers, M.T.; Ntambi, J.M. Stearoyl-CoA desaturase and its relation to high-carbohydrate diets and obesity (2009), Biochim. Biophys. Acta, 1791, 85-91.
[Koltun 2009a] Koltun, D.O.; Parkhill, E.Q.; Vasilevich, N.I.; Glushkov, A.I.; Zilbershtein, T.M.; Ivanov, A.V.; Cole, A.G.; Henderson, I.; Zautke, N.A.; Brunn, S.A.; Mollova, N.; Leung, K.; Chisholm, J.W.; Zablocki, J. Novel, potent, selective, and metabolically stable stearoyl-CoA desaturase (SCD) inhibitors (2009), Bioorg. Med. Chem. Lett., 19, 2048-2052.
[Koltun 2009b] Koltun, D.O.; Vasilevich, N.I.; Parkhill, E.Q.; Glushkov, A.I.; Zilbershtein, T.M.; Mayboroda, E.I.; Boze, M.A.; Cole, A.G.; Henderson, I.; Zautke, N.A.; Brunn, S.A.; Chu, N.; Hao, J.; Mollova, N.; Leung, K.; Chisholm, J.W.; Zablocki, J. Orally bioavailable, liver-selective stearoyl-CoA desaturase (SCD) inhibitors (2009), Bioorg. Med. Chem. Lett., 19, 3050-3053.
[Koltun 2009c] Koltun, D.O.; Zilbershtein, T.M.; Migulin, V.A.; Vasilevich, N.I.; Parkhill, E.Q.; Glushkov, A.I.; McGregor, M.J.; Brunn, S.A.; Chu, N.; Hao, J.; Mollova, N.; Leung, K.; Chisholm, J.W.; Zablocki, J. Potent, orally bioavailable, liver-selective stearoyl-CoA desaturase (SCD) inhibitors (2009), Bioorg. Med. Chem. Lett., 19, 4070-4074.
[Uto 2009a] Uto, Y.; Ogata, T.; Harada, J.; Kiyotsuka, Y.; Ueno, Y.; Miyazawa, Y.; Kurata, H.; Deguchi, T.; Watanabe, N.; Takagi, T.; Wakimoto, S.; Okuyama, R.; Abe, M.; Kurikawa, N.; Kawamura, S.; Yamato, M.; Osumi, J. Novel and potent inhibitors of stearoyl-CoA desaturase-1. Part I: Discovery of 3-(2-hydroxyethoxy)-4-methoxy-N-[5-(3-trifluoromethylbenzyl)thiazol-2-yl]benzamide (2009), Bioorg. Med. Chem. Lett., 19, 4151-4158.
[Uto 2009b] Uto, Y.; Ogata, T.; Kiyotsuka, Y.; Miyazawa, Y.; Ueno, Y.; Kurata, H.; Deguchi, T.; Yamada, M.; Watanabe, N.; Takagi, T.; Wakimoto, S.; Okuyama, R.; Konishi, M.; Kurikawa, N.; Kono, K.; Osumi, J. Novel and potent inhibitors of stearoyl-CoA desaturase-1. Part II: Identification of 4-ethylamino-3-(2-hydroxyethoxy)-N-[5-(3-trifluoromethylbenzyl)thiazol-2-yl]benzamide and its biological evaluation (2009), Bioorg. Med. Chem. Lett., 19, 4159-4166.
[Li 2009a] Li, C.S.; Belair, L.; Guay, J.; Murgasva, R.; Sturkenboom, W.; Ramtohul, Y.K.; Zhang, L.; Huang, Z. Thiazole analog as stearoyl-CoA desaturase 1 inhibitor (2009), Bioorg. Med. Chem. Lett., 19, 5214-5217.
[Uto 2010] Uto, Y.; Ogata, T.; Kiyotsuka, Y.; Ueno, Y.; Miyazawa, Y.; Kurata, H.; Deguchi, T.; Watanabe, N.; Konishi, M.; Okuyama, R.; Kurikawa, N.; Takagi, T.; Wakimoto, S.; Ohsumi, J. Novel benzoylpiperidine-based stearoyl-CoA desaturase-1 inhibitors: Identification of 6-[4-(2-methylbenzoyl)piperidin-1-yl]pyridazine-3-carboxylic acid (2-hydroxy-2-pyridin-3-ylethyl)amide and its plasma triglyceride-lowering effects in Zucker fatty rats (2010), Bioorg. Med. Chem. Lett., 20, 341-345.
[Matouskova 2008] Matouskova, P.; Luxova, A.; Matouskova, J.; Jiros, P.; Svatos, A.; Valterova, I.; Pichova, I. A DELTA9 desaturase from Bombus lucorum males: investigation of the biosynthetic pathway of marking pheromones (2008), ChemBioChem, 9, 2534-2541.
[Issandou 2009] Issandou, M.; Bouillot, A.; Brusq, J.M.; Forest, M.C.; Grillot, D.; Guillard, R.; Martin, S.; Michiels, C.; Sulpice, T.; Daugan, A. Pharmacological inhibition of stearoyl-CoA desaturase 1 improves insulin sensitivity in insulin-resistant rat models (2009), Eur. J. Pharmacol., 618, 28-36.
[Dobrzyn 2008b] Dobrzyn, A.; Dobrzyn, P. Inhibition of stearoyI-CoA desaturase by cyclic amine derivatives (2008), Expert Opin. Ther. Pat., 18, 457-460.
[Sampath 2009] Sampath, H.; Flowers, M.T.; Liu, X.; Paton, C.M.; Sullivan, R.; Chu, K.; Zhao, M.; Ntambi, J.M. Skin-specific deletion of stearoyl-CoA desaturase-1 alters skin lipid composition and protects mice from high fat diet-induced obesity (2009), J. Biol. Chem., 284, 19961-19973.
[Li 2009b] Li, Z.Z.; Berk, M.; McIntyre, T.M.; Feldstein, A.E. Hepatic lipid partitioning and liver damage in nonalcoholic fatty liver disease: role of stearoyl-CoA desaturase (2009), J. Biol. Chem., 284, 5637-5644.
[Velliquette 2009] Velliquette, R.; Gillies, P.; Kris-Etherton, P.; Green, J.; Zhao, G.; Vanden Heuvel, J. Regulation of human stearoyl-CoA desaturase by omega-3 and omega-6 fatty acids: Implications for the dietary management of elevated serum triglycerides (2009), J. Clin. Lipidol., 3, 281-288.
[Li 2009c] Li, Y.; Xu, X.; Dietrich, M.; Urlacher, V.; Schmid, R.; Ouyang, P.; He, B. Identification and functional expression of a DELTA9 fatty acid desaturase from the marine bacterium Pseudoalteromonas sp. MLY15 (2009), J. Mol. Catal. B, 56, 96-101.
[Gratraud 2009] Gratraud, P.; Huws, E.; Falkard, B.; Adjalley, S.; Fidock, D.A.; Berry, L.; Jacobs, W.R.; Baird, M.S.; Vial, H.; Kremer, L. Oleic acid biosynthesis in Plasmodium falciparum: Characterization of the stearoyl-CoA desaturase and investigation as a potential therapeutic target (2009), PLoS ONE, 4, e6889.
[Lausada 2009] Lausada, N.; de Gomez Dumm, I.N.; Raimondi, J.C.; de Alaniz, M.J. Effect of cyclosporine and sirolimus on fatty acid desaturase activities in cultured HEPG2 cells (2009), Transplant. Proc., 41, 1865-1870.
[Reh 2008] Reh, R.; Ozols, J.; Clement, B. Involvement of stearoyl-CoA desaturase in the reduction of amidoxime prodrugs (2008), Xenobiotica, 38, 1177-1190.
[Lienard 2010] Lienard, M.A.; Lassance, J.M.; Wang, H.L.; Zhao, C.H.; Piskur, J.; Johansson, T.; Loefstedt, C. Elucidation of the sex-pheromone biosynthesis producing 5,7-dodecadienes in Dendrolimus punctatus (Lepidoptera: Lasiocampidae) reveals DELTA 11- and DELTA 9-desaturases with unusual catalytic properties (2010), Insect Biochem. Mol. Biol., 40, 440-452.
[Ramtohul 2010] Ramtohul, Y.K.; Black, C.; Chan, C.C.; Crane, S.; Guay, J.; Guiral, S.; Huang, Z.; Oballa, R.; Xu, L.J.; Zhang, L.; Li, C.S. SAR and optimization of thiazole analogs as potent stearoyl-CoA desaturase inhibitors (2010), Bioorg. Med. Chem. Lett., 20, 1593-1597.
[Powell 2010] Powell, D.A.; Ramtohul, Y.; Lebrun, M.E.; Oballa, R.; Bhat, S.; Falgueyret, J.P.; Guiral, S.; Huang, Z.; Skorey, K.; Tawa, P.; Zhang, L. 2-Aryl benzimidazoles: human SCD1-specific stearoyl coenzyme-A desaturase inhibitors (2010), Bioorg. Med. Chem. Lett., 20, 6366-6369.
[Igal 2010] Igal, R.A. Stearoyl-CoA desaturase-1: a novel key player in the mechanisms of cell proliferation, programmed cell death and transformation to cancer (2010), Carcinogenesis, 31, 1509-1515.
[Su 2010] Su, C.; Gullberg, H.; Simko, H.; Luthman, M.; Edlund, P.O.; Lundbaeck, T. A novel assay of cellular stearoyl-CoA desaturase activity of primary rat hepatocytes by HPLC (2010), J. Chromatogr. B, 878, 2427-2432.
[Turyn 2010] Turyn, J.; Stojek, M.; Swierczynski, J. Up-regulation of stearoyl-CoA desaturase 1 and elongase 6 genes expression in rat lipogenic tissues by chronic food restriction and chronic food restriction/refeeding (2010), Mol. Cell. Biochem., 345, 181-188.
[Ramtohul 2011] Ramtohul, Y.K.; Powell, D.; Leclerc, J.P.; Leger, S.; Oballa, R.; Black, C.; Isabel, E.; Li, C.S.; Crane, S.; Robichaud, J.; Guay, J.; Guiral, S.; Zhang, L.; Huang, Z. Bicyclic heteroaryl inhibitors of stearoyl-CoA desaturase: from systemic to liver-targeting inhibitors (2011), Bioorg. Med. Chem. Lett., 21, 5692-5696.
[Yang 2013] Yang, S.M.; Tang, Y.; Zhang, R.; Lu, H.; Kuo, G.H.; Gaul, M.D.; Li, Y.; Ho, G.; Conway, J.G.; Liang, Y.; Lenhard, J.M.; Demarest, K.T.; Murray, W.V. 4-Bicyclic heteroaryl-piperidine derivatives as potent, orally bioavailable stearoyl-CoA desaturase-1 (SCD1) inhibitors. Part 1: urea-based analogs (2013), Bioorg. Med. Chem. Lett., 23, 6773-6776.
[Nashed 2012] Nashed, M.; Chisholm, J.W.; Igal, R.A. Stearoyl-CoA desaturase activity modulates the activation of epidermal growth factor receptor in human lung cancer cells (2012), Exp. Biol. Med. (Maywood), 237, 1007-1017.
[Sampath 2014] Sampath, H.; Ntambi, J.M. The role of Stearoyl-CoA desaturase-1 in skin integrity and whole body energy balance (2014), J. Biol. Chem., 289, 2482-2488.
[Nagi 1983] Nagi, M.; Cook, L.; Prasad, M.R.; Cinti, D.L. Site of participation of cytochrome b5 in hepatic microsomal fatty acid chain elongation. Electron input in the first reduction step (1983), J. Biol. Chem., 258, 14823-14828.
[Koeberle 2016] Koeberle, A.; Loeser, K.; Thuermer, M. Stearoyl-CoA desaturase-1 and adaptive stress signaling (2016), Biochim. Biophys. Acta, 1861, 1719-1726 .
[Aardema 2017] Aardema, H.; van Tol, H.T.A.; Wubbolts, R.W.; Brouwers, J.F.H.M.; Gadella, B.M.; Roelen, B.A.J. Stearoyl-CoA desaturase activity in bovine cumulus cells protects the oocyte against saturated fatty acid stress (2017), Biol. Reprod., 96, 982-992 .
[Sun 2015] Sun, S.; Zhang, Z.; Pokrovskaia, N.; Chowdhury, S.; Jia, Q.; Chang, E.; Khakh, K.; Kwan, R.; McLaren, D.G.; Radomski, C.C.; Ratkay, L.G.; Fu, J.; Dales, N.A.; Winther, M.D. Discovery of triazolone derivatives as novel, potent stearoyl-CoA desaturase-1 (SCD1) inhibitors (2015), Bioorg. Med. Chem., 23, 455-465 .
[Ma 2017] Ma, M.K.F.; Lau, E.Y.T.; Leung, D.H.W.; Lo, J.; Ho, N.P.Y.; Cheng, L.K.W.; Ma, S.; Lin, C.H.; Copland, J.A.; Ding, J.; Lo, R.C.L.; Ng, I.O.L.; Lee, T.K.W. Stearoyl-CoA desaturase regulates sorafenib resistance via modulation of ER stress-induced differentiation (2017), J. Hepatol., 67, 979-990 .
[Jung 2016] Jung, W.; Kim, E.J.; Han, S.J.; Choi, H.G.; Kim, S. Characterization of stearoyl-CoA desaturases from a psychrophilic antarctic copepod, Tigriopus kingsejongensis (2016), Mar. Biotechnol., 18, 564-574 .
[Yang 2017] Yang, C.; Lim, W.; Bazer, F.W.; Song, G. Oleic acid stimulation of motility of human extravillous trophoblast cells is mediated by stearoyl-CoA desaturase-1 activity (2017), Mol. Hum. Reprod., 23, 755-770 .
[Bai 2015] Bai, Y.; McCoy, J.G.; Levin, E.J.; Sobrado, P.; Rajashankar, K.R.; Fox, B.G.; Zhou, M. X-ray structure of a mammalian stearoyl-CoA desaturase (2015), Nature, 524, 252-256 .
[Rodriguez-Cuenca 2016] Rodriguez-Cuenca, S.; Whyte, L.; Hagen, R.; Vidal-Puig, A.; Fuller, M. Stearoyl-CoA desaturase 1 Is a key determinant of membrane lipid composition in 3T3-L1 adipocytes (2016), PLoS ONE, 11, e0162047 .
[Poliakov 2017] Poliakov, E.; Samuel, W.; Duncan, T.; Gutierrez, D.B.; Mata, N.L.; Redmond, T.M. Inhibitory effects of fenretinide metabolites N-[4-methoxyphenyl]retinamide (MPR) and 4-oxo-N-(4-hydroxyphenyl)retinamide (3-keto-HPR) on fenretinide molecular targets beta-carotene oxygenase 1, stearoyl-CoA desaturase 1 and dihydroceramide DELTA4-desaturase 1 (2017), PLoS ONE, 12, e0176487 .
[Lyn 2014] Lyn, R.K.; Singaravelu, R.; Kargman, S.; OHara, S.; Chan, H.; Oballa, R.; Huang, Z.; Jones, D.M.; Ridsdale, A.; Russell, R.S.; Partridge, A.W.; Pezacki, J.P. Stearoyl-CoA desaturase inhibition blocks formation of hepatitis C virus-induced specialized membranes (2014), Sci. Rep., 4, 4549 .
[Chen 2016] Chen, L.; Ren, J.; Yang, L.; Li, Y.; Fu, J.; Li, Y.; Tian, Y.; Qiu, F.; Liu, Z.; Qiu, Y. Stearoyl-CoA desaturase-1 mediated cell apoptosis in colorectal cancer by promoting ceramide synthesis (2016), Sci. Rep., 6, 19665 .
[ALJohani 2017] ALJohani, A.M.; Syed, D.N.; Ntambi, J.M. Insights into stearoyl-CoA desaturase-1 regulation of systemic metabolism (2017), Trends Endocrinol. Metab., 28, 831-842 .